Hemp iron plays a role in muscle regeneration, lipid metabolism, and cholesterol management
Development of Edible Carbohydrate–Protein Sports Gels to Optimize the Muscle Glycogen Re-Synthesis. Vishal Verma, et al. Gels. 2025 May;11(5). PMC12111366, F1

Hemp iron plays a role in muscle regeneration, lipid metabolism, and cholesterol management. Iron from hemp seeds that is coupled to transferrin and carried into the bloodstream raises BMP6 expression, which in turn triggers the BMP/SMAD signaling pathway, which ultimately triggers the transcription of hepcidin. Among the transferrin receptors, TFR1 and TFR2, which are coupled to iron, TFR2 regulates hepcidin by working with the HFE protein. This enhances cholesterol homeostasis, which further controls cholesterol levels and promotes the best possible muscle health and repair. At the same time, TFR 2 influences the enzymes involved in the manufacturing of cholesterol and controls the ideal amounts of iron (by author Avinash Kumar, 2025)

Text mining of the figure suggests these Homo sapiens genes: TFR2, BMP6, HJV, HFE
